Automatic matches of the figure's words to Homo sapiens gene names (unchecked): AR, POMC, NFKB1

Caption: Inflammatory regulation in depression. Inflammatory pathways use the pro-inflammatory NF-κB signaling pathway to drive the neurohormonal changes seen in depression. Reduced glucocorticoid receptor expression and parasympathetic activity leaves immune cells in a primed pro-inflammatory state due to sympathetic nervous system dominance. NF-κB, nuclear-factor kappa-B; CRH, corticoptropin-releasing hormone; ACTH, adrenocorticotropin hormone; a7-nAChR, alpha-7 nicotinic acetylcholine receptor; GCR, glucocorticoid receptor; AR, adrenergic receptor. This figure is an modified/updated version of a previously published figure by Bennett and Sturmberg ().
Paper: Inflammation–Nature's Way to Efficiently Respond to All Types of Challenges: Implications for Understanding and Managing “the Epidemic” of Chronic Diseases. Jeanette M. Bennett, et al. Front Med (Lausanne). 2018;5:316. PMC6277637, F10
Pathway figure: Inflammatory regulation in depression
